Increase, developmental abnormalities
Key event 2050, AOP-Wiki

Level of organisation: Individual
Upstream events: Increase, Body volume of female adults; Increase, sex ratio (F/M); Increase, Incomplete ecdysis
Downstream events: Increase, Mortality

Part of:
- Alcohol dehydrogenase leading to reproductive dysfunction (AOP 465, as key event)
- Knickkopf leading to mortality (AOP 467, as key event)